Organism: Homo sapiens
Source: OmniPath curated transcription factor targets

Targets, with the resources that list them (2):
- VDR (vitamin D receptor): CollecTRI, DoRothEA, ExTRI, TRRUST; PMID 23362234
- ALDOA (aldolase, fructose-bisphosphate A): CollecTRI, DoRothEA, DoRothEA-A, ExTRI, GOA, HTRI, HTRIdb, SIGNOR, TRRUST; PMID 12527367, 16150558, 17900823, 19741270

Transcription factor: ZNF224 (zinc finger protein 224)
